ATAD2: innate immunity interactions
Curated in InnateDB. Organism: Homo sapiens.

- ATAD2 interacts with EGR1 (physical association; ATAD2 dna). chromatin immunoprecipitation assay, monocyte, peripheral blood, PMID 19374776